MNXR199306: mannan exo-1,2-1,6-alpha-mannosidase

Reaction: D-mannose + S. cerevisiae mannan fragment = S. cerevisiae mannan fragment with alpha-(1,2)-mannosyl-alpha-(1,2)-mannosyl side branch + H2O
Mass and charge balanced.
Compounds:
- D-mannose (MNXM1364107; chebi:4208), C6H12O6, charge 0, SMILES OC[C@H]1OC(O)[C@@H](O)[C@@H](O)[C@@H]1O
- S. cerevisiae mannan fragment (MNXM1560243; metacycM:Yeast-Mannan-3.2.1.137-Product-I), C30H52O26, charge 0, SMILES OC[C@H]1O[C@@H](OC[C@H]2O[C@@H](OC[C@H]3O[C@@H](O)[C@@H](O)[C@@H](O)[C@@H]3O)[C@@H](O[C@@H]3O[C@H](CO)[C@@H](O)[C@H](O)[C@@H]3O[C@@H]3O[C@H](CO)[C@@H](O)[C@H](O)[C@@H]3O)[C@@H](O)[C@@H]2O)[C@@H](O)[C@@H](O)[C@@H]1O
- S. cerevisiae mannan fragment with alpha-(1,2)-mannosyl-alpha-(1,2)-mannosyl side branch (MNXM1560242; metacycM:Yeast-Manan-Fragment-II), C36H62O31, charge 0, SMILES OC[C@H]1O[C@@H](OC[C@H]2O[C@@H](OC[C@H]3O[C@@H](OC[C@H]4O[C@@H](O)[C@@H](O)[C@@H](O)[C@@H]4O)[C@@H](O[C@@H]4O[C@H](CO)[C@@H](O)[C@H](O)[C@@H]4O[C@@H]4O[C@H](CO)[C@@H](O)[C@H](O)[C@@H]4O)[C@@H](O)[C@@H]3O)[C@@H](O)[C@@H](O)[C@@H]2O)[C@@H](O)[C@@H](O)[C@@H]1O
- H2O (WATER; mnx:WATER), H2O, charge 0, SMILES [H]O[H]
EC numbers: 3.2.1.137 (mannan exo-1,2-1,6-alpha-mannosidase)

The same reaction in each source database:
- MetaCyc 3.2.1.137-RXN: S. cerevisiae mannan fragment with alpha-(1,2)-mannosyl-alpha-(1,2)-mannosyl side branch + H2O => S. cerevisiae mannan fragment + D-mannopyranose
